Kulyashov2020 - Genome-Scale Metabolic Model for Geobacillus icigianus (BioModels BIOMD0000001091): Carbon fixation in photosynthetic organisms
Organism: Geobacillus icigianus
16 reactions and 26 genes.
The model assigns no subsystems; reactions are grouped by the KEGG pathway of their KEGG reaction, so a group may be only a fragment of its pathway.

1. D-Fructose-1,6-bisphosphate 1-phosphohydrolase, EC 3.1.3.11
   D-fructose-1,6-bisphosphate + H2O → D-fructose-6-phosphate + Phosphate  (cytosol)
   Genes: EP10_10310 or (EP10_13860 and EP10_12105)

2. D-Fructose 6-phosphate:D-glyceraldehyde-3-phosphate glycolaldehyde transferase, EC 2.2.1.1
   D-fructose-6-phosphate + Glyceraldehyde3-phosphate ⇌ D-Erythrose4-phosphate + D-Xylulose5-phosphate  (cytosol)
   Genes: EP10_17550 and KFX31227.1

3. Sedoheptulose 1,7-bisphosphate D-glyceraldehyde-3-phosphate-lyase, EC 4.1.2.13, 4.1.2.-
   Sedoheptulose 1,7-bisphosphate ⇌ Glycerone-phosphate + D-Erythrose4-phosphate  (cytosol)
   Genes: EP10_13815

4. D-glyceraldehyde-3-phosphate aldose-ketose-isomerase, EC 5.3.1.1
   Glyceraldehyde3-phosphate ⇌ Glycerone-phosphate  (cytosol)
   Genes: EP10_12950 and KFX32302.1

5. D-fructose-1,6-bisphosphate D-glyceraldehyde-3-phosphate-lyase (glycerone-phosphate-forming), EC 4.1.2.13
   D-fructose-1,6-bisphosphate ⇌ Glycerone-phosphate + Glyceraldehyde3-phosphate  (cytosol)
   Genes: EP10_13815

6. D-glyceraldehyde-3-phosphate:NAD+ oxidoreductase (phosphorylating), EC 1.2.1.12, 1.2.1.59
   Glyceraldehyde3-phosphate + NAD + Phosphate ⇌ 1,3-Bisphospho-D-glycerate + H+ + NADH  (cytosol)
   Genes: EP10_12960

7. ATP:3-phospho-D-glycerate 1-phosphotransferase, EC 2.7.2.3
   3-Phosphoglycerate + ATP ⇌ 1,3-Bisphospho-D-glycerate + ADP  (cytosol)
   Genes: (EP10_12955 and KFX32303.1) or (KFX34473.1 and EP10_06410)

8. D-glyceraldehyde-3-phosphate:NADP+ oxidoreductase (phosphorylating), EC 1.2.1.13, 1.2.1.59
   1,3-Bisphospho-D-glycerate + H+ + NADPH → Glyceraldehyde3-phosphate + NADP + Phosphate  (cytosol)
   Genes: EP10_07235

9. Transketolase, EC 2.2.1.1
   Glyceraldehyde3-phosphate + Sedoheptulose7-phosphate ⇌ ribose-5-phosphate + D-Xylulose5-phosphate  (cytosol)
   Genes: EP10_17550 and KFX31227.1

10. D-ribose-5-phosphate aldose-ketose-isomerase, EC 5.3.1.6
   ribose-5-phosphate ⇌ D-Ribulose5-phosphate  (cytosol)
   Genes: EP10_10240

11. D-Ribulose-5-phosphate 3-epimerase, EC 5.1.3.1
   D-Ribulose5-phosphate ⇌ D-Xylulose5-phosphate  (cytosol)
   Genes: EP10_16745 and KFX31073.1

12. (S)-malate:NAD+ oxidoreductase, EC 1.1.1.37, 1.1.1.299
   L-Malate + NAD ⇌ H+ + NADH + Oxaloacetate  (cytosol)
   Genes: (KFX36753.1 and KFX34219.1 and KFX31345.1 and EP10_07275) or (KFX36753.1 and KFX34219.1 and KFX31345.1 and EP10_07275)

13. ATP:oxaloacetate carboxy-lyase (transphosphorylating;phosphoenolpyruvate-forming), EC 4.1.1.49
   ATP + Oxaloacetate → ADP + CO2 + Phosphoenolpyruvate  (cytosol)
   Genes: EP10_09915

14. L-Aspartate:2-oxoglutarate aminotransferase, EC 2.6.1.1
   2-Oxoglutarate + L-Aspartate ⇌ L-Glutamate + Oxaloacetate  (cytosol)
   Genes: KFX34161.1 and EP10_07505

15. Sedoheptulose 1,7-bisphosphate 1-phosphohydrolase, EC 3.1.3.37, 3.1.3.11
   H2O + Sedoheptulose 1,7-bisphosphate → Phosphate + Sedoheptulose7-phosphate  (cytosol)
   Genes: EP10_13860 and EP10_12105

16. (S)-Malate:NADP+ oxidoreductase(oxaloacetate-decarboxylating), EC 1.1.1.40
   L-Malate + NADP → CO2 + NADPH + Pyruvate  (cytosol)
   Genes: EP10_00525 and EP10_15870

Genes: EP10_09915, EP10_12960, EP10_10310, EP10_13860, EP10_12105, KFX36753.1, KFX34219.1, KFX31345.1, EP10_07275, EP10_12950, KFX32302.1, EP10_13815, EP10_10240, EP10_12955, KFX32303.1, KFX34473.1, EP10_06410, EP10_16745, KFX31073.1, KFX34161.1, EP10_07505, EP10_00525, EP10_15870, EP10_07235, EP10_17550, KFX31227.1